Curated chemical-gene interactions, Comparative Toxicogenomics Database
Organism: Homo sapiens

The compound results in increased expression of protein:
- HMOX1, NFE2L2 (PMID 30273691)

Interactions in context:
- the compound inhibits the reaction [tert-Butylhydroperoxide results in decreased expression of HMOX1 mRNA] (PMID 30273691)
- the compound inhibits the reaction [tert-Butylhydroperoxide results in decreased expression of NFE2L2 mRNA] (PMID 30273691)
- the compound inhibits the reaction [tert-Butylhydroperoxide results in decreased expression of NQO1 mRNA] (PMID 30273691)

Effects on cell and tissue processes:
- the compound inhibits the reaction [tert-Butylhydroperoxide results in decreased cell growth], in Hep G2 Cells (PMID 30273691)
- the compound inhibits the reaction [tert-Butylhydroperoxide results in decreased glutathione biosynthetic process], in Hep G2 Cells (PMID 30273691)
- the compound inhibits the reaction [tert-Butylhydroperoxide results in increased reactive oxygen species biosynthetic process], in Hep G2 Cells (PMID 30273691)

Compound: sodium boranocarbonate (MeSH C503854)
